Published model iMP429_fixed: Cofactor and Prosthetic Group Biosynthesis
Organism: an organism that the file does not name
28 reactions and 25 genes.
The model file names no subsystems; reactions are grouped by the subsystem or pathway that their identifiers have in BiGG, VMH, KEGG or MetaCyc, so a group may be only a fragment of its pathway.

reaction | equation | compartment | EC | gene rule | PMID
ADCS: 4 amino 4 deoxychorismate synthase | chorismate + L-Glutamine → 4-amino-4-deoxychorismate + L-Glutamate | cytosol | 2.6.1.85 | stu0771 | -
ADCL: 4 aminobenzoate synthase | 4-amino-4-deoxychorismate → 4-Aminobenzoate + H+ + pyruvate | cytosol | 4.1.3.38 | stu0241 | -
DHFS: dihydrofolate synthase | ATP(4-) + Dihydropteroate + L-Glutamate → ADP + 7,8-Dihydrofolate + H+ + phosphate | cytosol | 6.3.2.12, 6.3.2.17 | stu0409 or stu1546 | -
DHFR: dihydrofolate reductase | 7,8-Dihydrofolate + H+ + NADPH ⇌ NADP+ + 5,6,7,8-Tetrahydrofolate | cytosol | 1.5.1.3 | stu0579 | -
GLUTRS: Glutamyl tRNA synthetase | ATP(4-) + L-Glutamate + tRNA (Glu) → AMP + L-Glutamyl-tRNA(Glu) + H+ + Diphosphate | cytosol | 6.1.1, 6.1.1.17, 6.1.1.24 | stu1814 | -
CPPPGO: coproporphyrinogen oxidase | Coproporphyrinogen III + 2 H+ + O2 → 2 CO2 + 2 H2O + Protoporphyrinogen IX | cytosol | 1.3.3.3 | stu1236 | -
DPCOAK: dephospho CoA kinase | ATP(4-) + Dephospho-CoA → ADP + CoA + H+ | cytosol | 2.7.1.24 | stu0621 | -
DPR: 2 dehydropantoate 2 reductase | 2-Dehydropantoate + H+ + NADPH → NADP+ + (R)-Pantoate | cytosol | 1.1.1.169 | stu0092 | -
FLVR: flavin reductase | H+ + NADPH + Riboflavin → NADP+ + Reduced_riboflavin | cytosol | 1.5.1.30, 1.5.1.41 | stu1149 | -
GTPCI: GTP cyclohydrolase I | GTP + H2O → 2-Amino-4-hydroxy-6-(erythro-1,2,3-trihydroxypropyl)dihydropteridine triphosphate + Formate + H+ | cytosol | 3.5.4.16 | stu1544 | -
DNTPPA: Dihydroneopterin triphosphate pyrophosphatase | 2-Amino-4-hydroxy-6-(erythro-1,2,3-trihydroxypropyl)dihydropteridine triphosphate + H2O → Dihydroneopterin monophosphate + Diphosphate | cytosol | 3.6.1.67 | - | -
DNMPPA: Dihydroneopterin monophosphate dephosphorylase | Dihydroneopterin monophosphate + H2O → Dihydroneopterin + H+ + phosphate | cytosol | 3.6.1, 3.6.1.- | - | -
GTPDPK: GTP diphosphokinase | ATP(4-) + GTP → AMP + Guanosine 3'-diphosphate 5'-triphosphate + H+ | cytosol | 2.7.6.5 | stu0145 | -
HMPK1: hydroxymethylpyrimidine kinase ATP | 4-Amino-5-hydroxymethyl-2-methylpyrimidine + ATP(4-) → 4-Amino-2-methyl-5-phosphomethylpyrimidine + ADP + H+ | cytosol | 2.7.1.49 | stu0123 | -
PMPK: phosphomethylpyrimidine kinase | 4-Amino-2-methyl-5-phosphomethylpyrimidine + ATP(4-) → 2-Methyl-4-amino-5-hydroxymethylpyrimidine diphosphate + ADP | cytosol | 2.7.4.7 | stu0123 | -
IPDDI: isopentenyl diphosphate D isomerase | Isopentenyl diphosphate ⇌ Dimethylallyl diphosphate | cytosol | 5.3.3.2 | stu0562 | -
DMATT: dimethylallyltranstransferase | Dimethylallyl diphosphate + Isopentenyl diphosphate → Geranyl diphosphate + Diphosphate | cytosol | 2.5.1.1 | stu1216 | -
GRTT: geranyltranstransferase | Geranyl diphosphate + Isopentenyl diphosphate → Farnesyl diphosphate + Diphosphate | cytosol | 2.5.1.10 | stu1216 | -
UDCPDPS: Undecaprenyl diphosphate synthase | Farnesyl diphosphate + 8 Isopentenyl diphosphate → 8 Diphosphate + Undecaprenyl diphosphate | cytosol | 2.5.1, 2.5.1.31, 2.5.1. | stu0197 | -
NADK: NAD kinase | ATP(4-) + NAD+ → ADP + H+ + NADP+ | cytosol | 2.7.1.23 | stu1457 | -
NADS1: NAD synthase nh4 | ATP(4-) + Deamino-NAD+ + Ammonium → AMP + H+ + NAD+ + Diphosphate | cytosol | 6.3.1.5, 6.3.5.1 | stu0227 | -
NAMNPP: nicotinic acid mononucleotide pyrophosphorylase | ATP(4-) + H2O + Nicotinate + 5-Phospho-alpha-D-ribose 1-diphosphate → ADP + Nicotinate D-ribonucleotide + phosphate + Diphosphate | cytosol | 6.3.4.21 | stu1117 or stu0941 or stu1113 | -
PNTK: pantothenate kinase | ATP(4-) + (R)-Pantothenate → D-4'-Phosphopantothenate + ADP + H+ | cytosol | 2.7.1.33 | stu0799 | -
PPCDC: phosphopantothenoylcysteine decarboxylase | N-((R)-4-Phosphopantothenoyl)-L-cysteine + H+ → CO2 + Pantetheine 4'-phosphate | cytosol | 4.1.1.36 | stu0789 | -
PYDAMK: pyridoxal kinase Pyridoxamine | ATP(4-) + Pyridoxamine → ADP + H+ + Pyridoxamine 5'-phosphate | cytosol | 2.7.1.35 | stu1284 | -
PYDXK: pyridoxal kinase Pyridoxal | ATP(4-) + Pyridoxal → ADP + 2 H+ + Pyridoxal 5'-phosphate | cytosol | 2.7.1.35 | stu1284 | -
RBFK: riboflavin kinase | ATP(4-) + Riboflavin → ADP + FMN + H+ | cytosol | 2.7.1.26 | stu0996 | -
FMNAT: FMN adenylyltransferase | ATP(4-) + FMN + H+ → FAD + Diphosphate | cytosol | 2.7.7.2 | stu0996 | -